Pentose phosphate pathway in Hamiltonella defensa subsp. Acyrthosiphon pisum (strain 5AT)

Class: Carbohydrate degradation

Sub-pathway: D-glyceraldehyde 3-phosphate and beta-D-fructose 6-phosphate from D-ribose 5-phosphate and D-xylulose 5-phosphate (non-oxidative stage)
Step 2 of 3: Transaldolase, gene tal (HDEF_0722), UniProt C4K4G2, EC 2.2.1.2
  D-sedoheptulose 7-phosphate + D-glyceraldehyde 3-phosphate = D-erythrose 4-phosphate + beta-D-fructose 6-phosphate [RHEA:17053]
  Location: Cytoplasm
  Evidence for the pathway: by sequence model
